# Dicycloverine
KEGG drug group DG00032

## Class
  Neuropsychiatric agent
  DG01491 Muscarinic cholinergic receptor antagonist

## Members
  Dicycloverine (INN)  Dicyclomine hydrochloride (JAN/USP) <US>
